glucose-fructose oxidoreductase
KEGG ortholog K00118
Symbol: gfo
EC: 1.1.99.28

## Functional classification
* KEGG Orthology (KO) > Not Included in Pathway or Brite > Unclassified: metabolism > Enzymes with EC numbers
* Enzymes > 1. Oxidoreductases > 1.1  Acting on the CH-OH group of donors > 1.1.99  With unknown physiological acceptors > 1.1.99.28  glucose-fructose oxidoreductase

## Cross-references
* COG: COG0673
* GO: 0047061

## References
* Kanagasundaram V and Scopes RK. Cloning, sequence analysis, and expression of the structural gene encoding glucose-fructose oxidoreductase from Zymomonas mobilis. J Bacteriol 174:1439-47 (1992) PMID:1537789
